Organism: Bacteria and Archaea
Source: COG database 2024

Orthologous groups:
- CsgA: Curli fimbriae curlin subunit, CsgA/CsgB family (COG6058; category intracellular trafficking, secretion, and vesicular transport; PMID 30892177; PDB 8ENQ)
- CsgC: Type VIII secretion (curli biogenesis) periplasmic factor CsgC (COG6059; category intracellular trafficking, secretion, and vesicular transport; PMID 30892177; PDB 2Y2Y)
- CsgE: Type VIII secretion (curli biogenesis) periplasmic component CsgE (COG6060; category intracellular trafficking, secretion, and vesicular transport; PMID 30892177; PDB 2NA4)
- CsgF: Type VIII secretion (curli biogenesis) assembly factor CsgF (COG6061; category intracellular trafficking, secretion, and vesicular transport; PMID 31932609; PDB 5M1U)

Pathway or functional system: Type VIII secretion system
